Curated chemical-gene interactions, Comparative Toxicogenomics Database
Organism: Danio rerio

Interactions in context:
- UGT1A1 protein results in increased glucuronidation of the compound (PMID 24728488)
- UGT1A7 protein results in increased glucuronidation of the compound (PMID 24728488)
- UGT1B1 protein results in increased glucuronidation of the compound (PMID 24728488)

Compound: Mycophenolic Acid (MeSH D009173)
